RHEA:24444: glycoprotein 3-alpha-L-fucosyltransferase

Enzyme classification: EC 2.4.1.214, glycoprotein 3-alpha-L-fucosyltransferase
Equation: N(4)-{beta-D-GlcNAc-(1->2)-alpha-D-Man-(1->3)-[beta-D-GlcNAc-(1->2)-alpha-D-Man-(1->6)]-beta-D-Man-(1->4)-beta-D-GlcNAc-(1->4)-beta-D-GlcNAc}-L-asparaginyl-[protein] + GDP-beta-L-fucose = N(4)-{beta-D-GlcNAc-(1->2)-alpha-D-Man-(1->3)-[beta-D-GlcNAc-(1->2)-alpha-D-Man-(1->6)]-beta-D-Man-(1->4)-beta-D-GlcNAc-(1->4)-[alpha-L-Fuc(1->3)]-beta-D-GlcNAc}-L-asparaginyl-[protein] + GDP + H(+)
Left side:
- N(4)-{beta-D-GlcNAc-(1->2)-alpha-D-Man-(1->3)-[beta-D-GlcNAc-(1->2)-alpha-D-Man-(1->6)]-beta-D-Man-(1->4)-beta-D-GlcNAc-(1->4)-beta-D-GlcNAc}-L-asparaginyl-[protein]: GENERIC:13526; reactive part N(4)-{beta-D-GlcNAc-(1->2)-alpha-D-Man-(1->3)-[beta-D-GlcNAc-(1->2)-alpha-D-Man-(1->6)]-beta-D-Man-(1->4)-beta-D-GlcNAc-(1->4)-beta-D-GlcNAc}-L-Asn residue (CHEBI:60651)
- GDP-beta-L-fucose [GDP-β-L-fucose(2−)]: CHEBI:57273; formula C16H23N5O15P2, charge -2; SMILES C[C@@H]1O[C@H](OP(=O)([O-])OP(=O)([O-])OC[C@H]2O[C@@H](n3cnc4c(=O)[nH]c(N)nc43)[C@H](O)[C@@H]2O)[C@@H](O)[C@H](O)[C@@H]1O
Right side:
- N(4)-{beta-D-GlcNAc-(1->2)-alpha-D-Man-(1->3)-[beta-D-GlcNAc-(1->2)-alpha-D-Man-(1->6)]-beta-D-Man-(1->4)-beta-D-GlcNAc-(1->4)-[alpha-L-Fuc(1->3)]-beta-D-GlcNAc}-L-asparaginyl-[protein]: GENERIC:13529; reactive part N(4)-{beta-D-GlcNAc-(1->2)-alpha-D-Man-(1->3)-[beta-D-GlcNAc-(1->2)-alpha-D-Man-(1->6)]-beta-D-Man-(1->4)-beta-D-GlcNAc-(1->4)-[alpha-L-Fuc-(1->3)]-beta-D-GlcNAc}-Asn residue (CHEBI:137182)
- GDP [GDP(3−)]: CHEBI:58189; formula C10H12N5O11P2, charge -3; SMILES Nc1nc2c(ncn2[C@@H]2O[C@H](COP(=O)([O-])OP(=O)([O-])[O-])[C@@H](O)[C@H]2O)c(=O)[nH]1
- H(+) [hydron]: CHEBI:15378; formula H, charge 1; SMILES [H+]
Reaction SMILES (left to right): *N[C@@H](CC(=O)N[C@@H]1O[C@H](CO)[C@@H](O[C@@H]2O[C@H](CO)[C@@H](O[C@@H]3O[C@H](CO[C@H]4O[C@H](CO)[C@@H](O)[C@H](O)[C@@H]4O[C@@H]4O[C@H](CO)[C@@H](O)[C@H](O)[C@H]4NC(C)=O)[C@@H](O)[C@H](O[C@H]4O[C@H](CO)[C@@H](O)[C@H](O)[C@@H]4O[C@@H]4O[C@H](CO)[C@@H](O)[C@H](O)[C@H]4NC(C)=O)[C@@H]3O)[C@H](O)[C@H]2NC(C)=O)[C@H](O)[C@H]1NC(C)=O)C(*)=O.C[C@@H]1O[C@H](OP(=O)([O-])OP(=O)([O-])OC[C@H]2O[C@@H](N3/C=N\C4=C3N=C(N)NC4=O)[C@H](O)[C@@H]2O)[C@@H](O)[C@H](O)[C@@H]1O>>*N[C@@H](CC(=O)N[C@@H]1O[C@H](CO)[C@@H](O[C@@H]2O[C@H](CO)[C@@H](O[C@@H]3O[C@H](CO[C@H]4O[C@H](CO)[C@@H](O)[C@H](O)[C@@H]4O[C@@H]4O[C@H](CO)[C@@H](O)[C@H](O)[C@H]4NC(C)=O)[C@@H](O)[C@H](O[C@H]4O[C@H](CO)[C@@H](O)[C@H](O)[C@@H]4O[C@@H]4O[C@H](CO)[C@@H](O)[C@H](O)[C@H]4NC(C)=O)[C@@H]3O)[C@H](O)[C@H]2NC(C)=O)[C@H](O[C@@H]2O[C@@H](C)[C@@H](O)[C@@H](O)[C@@H]2O)[C@H]1NC(C)=O)C(*)=O.NC1=NC2=C(N=CN2[C@@H]2O[C@H](COP(=O)([O-])OP(=O)([O-])[O-])[C@@H](O)[C@H]2O)C(=O)N1.[H+]
Status: approved, chemically balanced.
Gene Ontology function: GO:0018392 glycoprotein 3-alpha-L-fucosyltransferase activity
Cross-references: MetaCyc 2.4.1.214-RXN; KEGG R06015

Enzymes curated in Swiss-Prot (5 proteins, 5 organisms):
- Anopheles gambiae (African malaria mosquito): FucTA, Core alpha-(1,3)-fucosyltransferase (A0A1S4GHV7; experimental; PMID:26617287)
- Apis mellifera (Honeybee): FucTA, Core alpha-(1,3)-fucosyltransferase (A0A7M7GAR4; experimental; PMID:17029591)
- Arabidopsis thaliana (Mouse-ear cress): FUT11, Glycoprotein 3-alpha-L-fucosyltransferase FUT11 (Q9LJK1; experimental; PMID:11420147, PMID:11696361, PMID:21515584)
- Caenorhabditis elegans: fut-1, Glycoprotein 3-alpha-L-fucosyltransferase fut-1 (G5EDR5; experimental; PMID:15364955, PMID:17369288, PMID:21515584, PMID:9675224)
- Drosophila melanogaster (Fruit fly): FucTA, Core alpha-(1,3)-fucosyltransferase (Q9VUL9; physiological direction left-to-right; experimental; PMID:11382750, PMID:16314421)

Literature: PMID:15364955, PMID:9675224, PMID:1868856, PMID:10419500, PMID:11382750, PMID:11420147, PMID:10567717, PMID:21515584
